A KEGG ortholog group

Functional classification:
- KEGG Orthology (KO) > Not Included in Pathway or Brite > Unclassified: signaling and cellular processes > Structural proteins

This ortholog is cytoskeleton protein RodZ.
KEGG ortholog K15539
Symbol: rodZ

Genes in model organisms:
- Escherichia coli K-12 MG1655: rodZ
- Pseudomonas aeruginosa PAO1: PA3804

Cross-references:
- COG: COG1426

References:
- Gerdes K. RodZ, a new player in bacterial cell morphogenesis. EMBO J 28:171-2 (2009) PMID:19194484
